Organism: Homo sapiens
Source: PhosphoSitePlus regulatory sites

Modified sites with a known effect (2):
- T135 phosphorylation: HMSPTTCtLRKHKTN | function: protein stabilization | process: cell differentiation, inhibited; transcription, inhibited | PMID 22633971
- T141 phosphorylation: CTLRKHKtNRKPRTP | function: protein stabilization | process: cell differentiation, inhibited; transcription, inhibited | PMID 22633971

Protein: MSX2 (msh homeobox 2)
Protein type: DNA-binding; Transcription, coactivator/corepressor
UniProt: P35548
